MNXR204437: reaction in the MetaNetX namespace

Reaction: CO2 (MNXM13) + NH4(+) (MNXM729302) + L-ornithine (MNXM741175) = L-citrulline (MNXM1582139) + 2 H(+) (MNXM1) + H2O (WATER)
Mass and charge balanced.
Compounds:
- CO2 (MNXM13; chebi:16526), CO2, charge 0, SMILES O=C=O
- NH4(+) (MNXM729302; chebi:28938), H4N, charge 1, SMILES [H][N+]([H])([H])[H]
- L-ornithine (MNXM741175; chebi:46911), C5H13N2O2, charge 1, SMILES [NH3+]CCC[C@H]([NH3+])C(=O)[O-]
- L-citrulline (MNXM1582139; vmhM:citr_L), C6H13N3O3, charge 0, SMILES NC(=O)NCCC[C@H]([NH3+])C(=O)[O-]
- H(+) (MNXM1; mnx:PROTON), H, charge 1, SMILES [H+]
- H2O (WATER; mnx:WATER), H2O, charge 0, SMILES [H]O[H]

The same reaction in each source database:
- VMH CITRH: 2 h + Water + L-citrulline => Ammonium + Carbon dioxide + Ornithine
- VMH CITRHi: 2 h + Water + L-citrulline => Ammonium + Carbon dioxide + Ornithine
